Causal activity model. Organism: Danio rerio.

1. histamine receptor activity, enabled by hrh1 [direct assay: PMID 37977823]

2. histamine binding, enabled by hrh1 [direct assay: PMID 37977823]

Gene products: hrh1

Model: histamine receptor activity enabled by hrh1 Drer